# chromobox protein 2
KEGG ortholog K11451
Symbol: CBX2

## Pathways
- Polycomb repressive complex (map03083)

## Genes in model organisms
- Homo sapiens (human): CBX2
- Mus musculus (house mouse): Cbx2
- Rattus norvegicus (rat): Cbx2
